Organism: Escherichia coli K-12 MG1655
Source: RegulonDB 14.5
Location: 2356904-2358001, forward strand
Promoter sequences: the transcription start is the capital letter

Genes in order:
1. rpnE (b2244): inactive recombination-promoting nuclease-like protein RpnE
2. ypaA (b4543): protein YpaA

Transcription units:
- rpnE, ypaA. Weak evidence.

Operon: rpnE-ypaA
